Snap47 (MGI:MGI:1915076)
GO-CAM causal activity model. Organism: Mus musculus.

Annotated activities:
- Snap47 acts causally upstream of or within long-term synaptic potentiation [mutant phenotype: PMID 23395379]
Other statements:
- Snap47 (located in dendrite) [direct assay: PMID 23395379]
- Snap47 (located in membrane) [direct assay: PMID 23395379]
- Snap47 (located in neuronal cell body) [direct assay: PMID 23395379]